MMS4 (SGD:S000000302)
Organism: Saccharomyces cerevisiae S288C
Type: Gene Ontology causal activity model

Annotated activities:
- MMS4 acts in DNA topological change [PMID 11139495]
- MMS4 acts in resolution of meiotic recombination intermediates [PMID 18691964]
- MMS4 acts in reciprocal meiotic recombination [PMID 18615017]
- MMS4 acts in DNA repair [PMID 9604884]
- MMS4 acts in DNA damage response [PMID 11139495]
- MMS4 acts in regulation of reciprocal meiotic recombination [PMID 18691965]
Other statements:
- MMS4 (contributes to DNA endonuclease activity) [PMID 11641278]
- MMS4 (contributes to crossover junction DNA endonuclease activity) [PMID 17363897]
- MMS4 (part of Holliday junction resolvase complex) [PMID 17363897]